Molecular Pathogenesis of Sporadic Desmoid Tumours and Its Implications for Novel Therapies: A Systematised Narrative Review
Molecular Pathogenesis of Sporadic Desmoid Tumours and Its Implications for Novel Therapies: A Systematised Narrative Review. Thomas D. McLean, et al. Target Oncol. 2022;17(3):223-252. PMC9217905, F1

Wnt/β-catenin signalling pathway. The Wnt/β-catenin pathway coordinates cell proliferation, differentiation and fate during both embryogenesis and in normal adult tissues. a In the absence of a Wnt signal, cytoplasmic β-catenin that is not involved in cell-cell adhesion interacts with a degradation complex comprising axin, APC, GSK3 and CK1. Here, the sequential phosphorylation of β-catenin by CK1 and GSK3 marks it for ubiquitylation and degradation. This constant degradation prevents β-catenin from entering the nucleus and promoting the transcription of Wnt target genes. b The binding of Wnt to its frizzled receptor and LRP co-receptor leads to the recruitment of dishevelled. Together, this complex recruits the degradation complex to the cell membrane where LRP becomes phosphorylated by GSK3 then CK1. Axin then binds to the phosphorylated LRP, resulting in the disassembly of the degradation complex. Consequently, the stabilisation of β-catenin allows it to accumulate and translocate into the nucleus. Here, it binds to the TCF/LEF promotor region to stimulate the transcription of Wnt target genes including CCND1 (cyclin D1), MYC, PTGS2 (cyclooxygenase-2), MMP7, VEGF and WISP1. With deregulated, constitutive activation, the resultant protein products may drive tumourigenesis by enhancing proliferation, angiogenesis and invasiveness [–]. Created with BioRender.com

Candidate Homo sapiens genes, from OCR of the figure and alias matching: CTNNB1, APC, CCND1, MT-CO2, MMP7
Candidate Mus musculus genes, from OCR of the figure and alias matching: Ctnnb1, Apc, Ccnd1, mt-Co2, Mmp7
